NrtR regulon
Lactobacillus reuteri JCM 1112, RegPrecise 3

Biological process: NAD biosynthesis
Effector: Adenosine diphosphate ribose
Regulator family: NrtR
Regulator locus tag: LAR_0147
Regulog: NrtR - Lactobacillaceae
Regulator type: Transcription factor
Size: 2 genes in 1 operons
Method: comparative genomics reconstruction; positions are relative to the first gene's start codon

Regulated operons:
- pncB-pncA. Site: TAAAAGTTAATCATACTTTTA at -75 (score 6.1). Genes: pncB (LAR_0148): Nicotinate phosphoribosyltransferase (EC 2.4.2.11); pncA (LAR_0149): Nicotinamidase (EC 3.5.1.19).
